A human disease entry

## Genes
AFF3 (ALF transcription elongation factor 3)

Name of this disease: KINSSHIP syndrome
KEGG disease H02743
Category: Congenital malformation

KINSSHIP syndrome is an autosomal dominant disorder characterized by horseshoe kidney, mesomelic dysplasia, seizures, hypertrichosis, intellectual disability, and pulmonary involvement. It has been reported that variants in the degron of AFF3 cause this disease. AFF3 encodes a component of the transcriptional super elongation complex that regulates expression of genes involved in neurogenesis and development.

## Classification
Human diseases in ICD-11 classification > 20 Developmental anomalies > Multiple developmental anomalies or syndromes > LD24  Syndromes with skeletal anomalies as a major feature

## Cross-references
ICD-11: LD24.A
OMIM: 619297

## References
Shimizu D et al. De novo AFF3 variant in a patient with mesomelic dysplasia with foot malformation. J Hum Genet 64:1041-1044 (2019) doi:10.1038/s10038-019-0650-0
Voisin N et al. Variants in the degron of AFF3 are associated with intellectual disability, mesomelic dysplasia, horseshoe kidney, and epileptic encephalopathy. Am J Hum Genet 108:857-873 (2021) doi:10.1016/j.ajhg.2021.04.001
